Curated chemical-gene interactions, Comparative Toxicogenomics Database
Organism: Rattus norvegicus

The compound results in increased activity of protein:
- Gpt (PMID 36305384)

Interactions in context:
- NG-Nitroarginine Methyl Ester promotes the reaction [the compound results in increased activity of GPT protein] (PMID 36305384)
- Nitroglycerin inhibits the reaction [the compound results in increased activity of GPT protein] (PMID 36305384)

Effects on cell and tissue processes:
- the compound affects creatinine metabolic process, in Kidney (PMID 36305384)
- [the compound affects creatinine metabolic process] which results in increased abundance of Creatinine, in Kidney (PMID 36305384)
- the compound results in increased detection of oxidative stress, in Liver (PMID 36305384)
- the compound results in increased detection of oxidative stress, in Kidney (PMID 36305384)
- the compound results in increased DNA biosynthetic process, in Liver (PMID 36305384)
- the compound results in increased DNA biosynthetic process, in Kidney (PMID 36305384)
- NG-Nitroarginine Methyl Ester promotes the reaction [the compound results in increased DNA biosynthetic process], in Liver (PMID 36305384)
- NG-Nitroarginine Methyl Ester promotes the reaction [the compound results in increased DNA biosynthetic process], in Kidney (PMID 36305384)
- Nitroglycerin inhibits the reaction [the compound results in increased DNA biosynthetic process], in Liver (PMID 36305384)
- Nitroglycerin inhibits the reaction [the compound results in increased DNA biosynthetic process], in Kidney (PMID 36305384)
- the compound results in increased L-aspartate:2-oxoglutarate aminotransferase activity, in Serum (PMID 36305384)
- NG-Nitroarginine Methyl Ester promotes the reaction [the compound results in increased L-aspartate:2-oxoglutarate aminotransferase activity], in Serum (PMID 36305384)
- Nitroglycerin inhibits the reaction [the compound results in increased L-aspartate:2-oxoglutarate aminotransferase activity], in Serum (PMID 36305384)
- the compound results in increased leukocyte migration involved in inflammatory response, in Liver (PMID 36305384)
- NG-Nitroarginine Methyl Ester promotes the reaction [the compound results in increased leukocyte migration involved in inflammatory response], in Liver (PMID 36305384)
- Nitroglycerin inhibits the reaction [the compound results in increased leukocyte migration involved in inflammatory response], in Liver (PMID 36305384)
- the compound results in increased lipid oxidation, in Liver (PMID 36305384)
- the compound results in increased lipid oxidation, in Kidney (PMID 36305384)
- [the compound results in increased lipid oxidation] which results in increased abundance of Malondialdehyde, in Liver (PMID 36305384)
- [the compound results in increased lipid oxidation] which results in increased abundance of Malondialdehyde, in Kidney (PMID 36305384)
- NG-Nitroarginine Methyl Ester promotes the reaction [[the compound results in increased lipid oxidation] which results in increased abundance of Malondialdehyde], in Liver (PMID 36305384)
- NG-Nitroarginine Methyl Ester promotes the reaction [[the compound results in increased lipid oxidation] which results in increased abundance of Malondialdehyde], in Kidney (PMID 36305384)
- Nitroglycerin inhibits the reaction [[the compound results in increased lipid oxidation] which results in increased abundance of Malondialdehyde], in Liver (PMID 36305384)
- Nitroglycerin inhibits the reaction [[the compound results in increased lipid oxidation] which results in increased abundance of Malondialdehyde], in Kidney (PMID 36305384)

Compound: cupric nitrilotriacetate (MeSH C060581)
